Reaction: S-adenosyl-L-homocysteine + 5'-(N7-Methyl 5'-triphosphoguanosine)-(2'-O-methyl-purine-ribonucleotide)-(2'-O-methyl-ribonucleotide)-[mRNA] = S-adenosyl-L-methionine + m7G(5')pppRm-mRNA
Not balanced or not checked.
Compounds:
- S-adenosyl-L-homocysteine (MNXM1102167; chebi:57856), C14H20N6O5S, charge 0, SMILES NC1=NC=NC2=C1N=CN2[C@@H]1O[C@H](CSCC[C@H]([NH3+])C(=O)[O-])[C@@H](O)[C@H]1O
- 5'-(N7-Methyl 5'-triphosphoguanosine)-(2'-O-methyl-purine-ribonucleotide)-(2'-O-methyl-ribonucleotide)-[mRNA] (MNXM148664; keggC:C20862), C33H54N5O35P6*4, charge 1, SMILES [*][C@@H]1O[C@H](COP(=O)(O)O[C@H]2[C@@H](O)[C@H]([*])O[C@@H]2COP(=O)(O)O[C@H]2[C@@H](OC)[C@H]([*])O[C@@H]2COP(=O)(O)O[C@H]2[C@@H](OC)[C@H]([*])O[C@@H]2COP(=O)(O)OP(=O)(O)OP(=O)(O)OC[C@H]2O[C@@H](N3C=[N+](C)C4=C3N=C(N)NC4=O)[C@H](O)[C@@H]2O)[C@@H](O)[C@H]1O
- S-adenosyl-L-methionine (MNXM1363767; chebi:59789), C15H23N6O5S, charge 1, SMILES C[S+](CC[C@H]([NH3+])C(=O)[O-])C[C@H]1O[C@@H](N2C=NC3=C2N=CN=C3N)[C@H](O)[C@@H]1O
- m7G(5')pppRm-mRNA (MNXM741053; keggC:C04802), C27H44N5O29P5*3, charge 1, SMILES [*][C@@H]1O[C@H](COP(=O)(O)O[C@H]2[C@@H](O)[C@H]([*])O[C@@H]2COP(=O)(O)O[C@H]2[C@@H](OC)[C@H]([*])O[C@@H]2COP(=O)(O)OP(=O)(O)OP(=O)(O)OC[C@H]2O[C@@H](N3C=[N+](C)C4=C3N=C(N)NC4=O)[C@H](O)[C@@H]2O)[C@@H](O)[C@H]1O

The same reaction in each source database:
- KEGG: S-Adenosyl-L-methionine + m7G(5')pppRm-mRNA <=> S-Adenosyl-L-homocysteine + 5'-(N7-Methyl 5'-triphosphoguanosine)-(2'-O-methyl-purine-ribonucleotide)-(2'-O-methyl-ribonucleotide)-[mRNA]

Names: S-adenosyl-L-methionine:5'-(N7-methyl 5'-triphosphoguanosine)-(2'-O-methyl-purine-ribonucleotide)-ribonucleotide-[mRNA] 2'-O-methyltransferase; methyltransferase cap2
EC numbers: 2.1.1.296 (methyltransferase cap2)
Source identifiers: KEGG R10812
MetaNetX MNXR114127
